VTRNA1-1 (Homo sapiens): relations recorded in Comparative Toxicogenomics Database

VTRNA1-1 is affected by S-(1,2-dichlorovinyl)-L-cysteine [PMID 35811015]; chloropicrin [PMID 26352163]; ethanol [PMID 23378141]; folic acid [PMID 23378141]; lipopolysaccharide [PMID 35811015]; methylisothiazolinone [PMID 31629900].